mir430c-13 (ZFIN:ZDB-MIRNAG-090929-225)
Organism: Danio rerio
Type: Gene Ontology causal activity model

Annotated activities:
- dre-mir-430c-13 acts causally upstream of or within ventricular system development [PMID 20448148]